Raet1c (MGI:MGI:109431)
GO-CAM causal activity model. Organism: Mus musculus.

Annotated activities:
- Raet1c acts causally upstream of or within cellular response to lipopolysaccharide (occurs in macrophage) [direct assay: PMID 14764662]
- Raet1c acts causally upstream of or within defense response to bacterium [direct assay: PMID 14764662]
- Raet1c acts causally upstream of or within cellular response to exogenous dsRNA (occurs in macrophage) [direct assay: PMID 14764662]
- Raet1c has protein binding [physical interaction: PMID 20166740]
Other statements:
- Raet1c (located in external side of plasma membrane) [direct assay: PMID 20166740]